MNXR205930: reaction in the MetaNetX namespace

Reaction: Lysopc A C28:0 (MNXM1560716) + cholesterol ester (MNXM1564118) = Phosphatidylcholine (MNXM1564056) + cholesterol (MNXM726122)
Not balanced or not checked.
Compounds:
- Lysopc A C28:0 (MNXM1560716; vmhM:pcholn28_hs), C36H75NO7P, charge 1, SMILES CCCCCCCCCCCCCCCCCCCCCCCCCCCC(=O)OC[C@H](O)COP(=O)(O)OCC[N+](C)(C)C
- cholesterol ester (MNXM1564118; vmhM:xolest2_hs), C28H45O2*, charge 0, SMILES [*]C(=O)O[C@H]1CC[C@@]2(C)C(=CC[C@H]3[C@@H]4CC[C@H]([C@H](C)CCCC(C)C)[C@@]4(C)CC[C@@H]32)C1
- Phosphatidylcholine (MNXM1564056; vmhM:pchol_hs), C10H18NO8P*2, charge 0, SMILES [*]C(=O)OCC(COP(=O)([O-])OCC[N+](C)(C)C)OC([*])=O
- cholesterol (MNXM726122; chebi:16113), C27H46O, charge 0, SMILES CC(C)CCC[C@@H](C)[C@H]1CC[C@H]2[C@@H]3CC=C4C[C@@H](O)CC[C@]4(C)[C@H]3CC[C@]12C

The same reaction in each source database:
- VMH LCAT53e: cholesterol + Phosphatidylcholine => cholesterol ester + Lysopc A C28:0
